RHEA:66836: preasperterpenoid A + 4 reduced [NADPH--hemoprotein reductase] + 4 O2 = asperterpenoid A + 4 oxidized [NADPH--hemoprotein reductase] + 5 H2O + 5 H(+)

Left side:
- preasperterpenoid A: CHEBI:167511; formula C25H40, charge 0; SMILES CC1=C2C[C@@]3(C)CC[C@]4(C)CC[C@H](C(C)C)[C@H]4[C@@H]3[C@H]3C[C@@]3(C)[C@@H]2CC1
- 4 x reduced [NADPH--hemoprotein reductase]: GENERIC:11964; reactive part FMNH2 (CHEBI:57618)
- 4 x O2 [dioxygen]: CHEBI:15379; formula O2, charge 0; SMILES O=O
Right side:
- asperterpenoid A [asperterpenoid A(1−)]: CHEBI:167512; formula C25H37O3, charge -1; SMILES CC(C)[C@H]1CC[C@@]2(C)CC[C@]3(CO)CC4=C(C(=O)[O-])CC[C@H]4[C@]4(C)C[C@@H]4[C@H]3[C@H]12
- 4 x oxidized [NADPH--hemoprotein reductase]: GENERIC:11965; reactive part FMN (CHEBI:58210)
- 5 x H2O [water]: CHEBI:15377; formula H2O, charge 0; SMILES O
- 5 x H(+) [hydron]: CHEBI:15378; formula H, charge 1; SMILES [H+]
Reaction SMILES (left to right): [H][C@]12C[C@@]1(C)[C@]1([H])CCC(C)=C1C[C@@]1(C)CC[C@]3(C)CC[C@H](C(C)C)[C@@]3([H])[C@@]12[H].CC1=C(C)C=C2C(=C1)NC1=C(NC(=O)NC1=O)N2C[C@H](O)[C@H](O)[C@H](O)COP(=O)([O-])[O-].CC1=C(C)C=C2C(=C1)NC1=C(NC(=O)NC1=O)N2C[C@H](O)[C@H](O)[C@H](O)COP(=O)([O-])[O-].CC1=C(C)C=C2C(=C1)NC1=C(NC(=O)NC1=O)N2C[C@H](O)[C@H](O)[C@H](O)COP(=O)([O-])[O-].CC1=C(C)C=C2C(=C1)NC1=C(NC(=O)NC1=O)N2C[C@H](O)[C@H](O)[C@H](O)COP(=O)([O-])[O-].O=O.O=O.O=O.O=O>>[H][C@]12C[C@@]1(C)[C@]1([H])CCC(C(=O)[O-])=C1C[C@@]1(CO)CC[C@]3(C)CC[C@H](C(C)C)[C@@]3([H])[C@@]12[H].CC1=C(C)C=C2C(=C1)/N=C1/C(=O)[N-]C(=O)N=C1N2C[C@H](O)[C@H](O)[C@H](O)COP(=O)([O-])[O-].CC1=C(C)C=C2C(=C1)/N=C1/C(=O)[N-]C(=O)N=C1N2C[C@H](O)[C@H](O)[C@H](O)COP(=O)([O-])[O-].CC1=C(C)C=C2C(=C1)/N=C1/C(=O)[N-]C(=O)N=C1N2C[C@H](O)[C@H](O)[C@H](O)COP(=O)([O-])[O-].CC1=C(C)C=C2C(=C1)/N=C1/C(=O)[N-]C(=O)N=C1N2C[C@H](O)[C@H](O)[C@H](O)COP(=O)([O-])[O-].[H]O[H].[H]O[H].[H]O[H].[H]O[H].[H]O[H].[H+].[H+].[H+].[H+].[H+]
Status: approved, chemically balanced.

Enzymes curated in Swiss-Prot (1 proteins, 1 organisms):
- Talaromyces wortmannii (Penicillium wortmannii): astB, Cytochrome P450 monooxygenase astB (A0A3S9NM20; physiological direction left-to-right; experimental; PMID:30548032)

Literature: PMID:30548032
